Ms4a6b: innate immunity interactions
Curated in InnateDB. Organism: Mus musculus.

Ms4a6b interacts with Cebpd (physical association; Ms4a6b dna). chromatin immunoprecipitation array, macrophage, bone marrow, PMID 19270711